Organisms with evidence: Glycine max, Hordeum vulgare, Lupinus luteus
Source: PlantCyc 17.0

Reactions in order:
1. H2O + adenosine => D-ribofuranose + adenine (EC 3.2.2.7)
   enzyme: adenosine nucleosidase [Arabidopsis thaliana], encoded by URH1 (AT2G36310); evidence: PMID 21235647, 19293370. Note: Uridine ribohydrolase, a critical enzyme for uridine degradation, has only been recently cloned from Arabidopsis An in vitro assay with the recombinant protein revealed that uridine is the preferred substrate CITS: [19293370]|.. xanthosine was also somewhat favored with a maximal catalytic activity only about 6-fold lower than for uridine. Inosine was hydrolyzed at a much lower rate, and adenosine was even less effective as a substrate. NSH1/URH1 can also act on methyluridine. Cytidine was not metabolized as a substrate. Arabidopsis NSH1 over-expression mutants have an increased capability to degrade imported uridine. miRNA- repressed mutants had decreased ability to degrade uridine.
   enzyme: adenosine nucleosidase [Arabidopsis thaliana], encoded by NSH3 (AT5G18860); located in extracellular space, cell wall (sensu Viridiplantae); evidence: PMID 21235647. Note: NSH3 is a extracellular purine nucleosidase that appears to catalyze the hydrolysis of inosine and adenosine [PMID 21235647, 14595688, 15769804]. Although its function has not been confirmed through in vitro assays, the inosine and adenosine hydrolase activities observed in the Arabidopsis thaliana apoplast are almost completely lost in plants lacking NSH3. The enzymatic activity observed in wild type apoplasts yielded a tenfold lower maximal catalytic activity with adenosine than with inosine. Nevertheless, NSH3 may be involved in the salvage of extracellular adenosine created through extracellular ATP signaling. Consistent with that hypothesis, NSH3 transcript levels rise in response to jasmonic acid and wounding, two stimuli that may be linked to extracellular purine metabolism.
   enzyme: adenosine nucleosidase [Lupinus luteus], gene not recorded. Note: A partially purified purine nucleosidase from yellow lupin had hydrolytic activity towards inosine, adenosine, guanosine and xanthosine. The highest enzymatic specificity was towards inosine.
   enzyme: adenosine nucleosidase [Hordeum vulgare], gene not recorded; inhibited by adenine (competitive), L-dithiothreitol; evidence: PMID 861230. Note: The purified barley adenosine nucleosidase has narrow substrate specificities, compared to other purine nucleosidases. Among the naturally occurring nucleosides, only adenosine and deoxyadenosine are hydrolyzed. The adenosine hydrolysis product, adenine, is a strong competitive inhibitor, whereas ribose does not inhibit the enzyme.
2. adenine + 5-phospho-α-D-ribose 1-pyrophosphate => AMP + pyrophosphate (EC 2.4.2.7)
   enzyme: adenine phosphoribosyltransferase [Arabidopsis thaliana], encoded by AT4G22570, AT1G80050
   enzyme: adenine phosphoribosyltransferase [Lupinus luteus], gene not recorded. Note: Adenine phosphoribosyltransferase, guanine phosphoribosyltransferase, and hypoxanthine phosphoribosyltransferase activities were detected in crude extracts of yellow lupin seeds. The enzyme activities dropped markedly during seed germination. The enzyme activities have also been detected in suspension cell culture of Catharanthus roseus. Of the three bases, hypoxanthine is metabolized to the least degree.
   enzyme: adenine phosphoribosyltransferase [Arabidopsis thaliana], encoded by AT1G27450; evidence: PMID 12010467. Note: The Arabidopsis genome has five adenine phosphoribosyltransferase sequences. APT1, APT2 and APT3 have been cloned, over-expressed, and their catalytic properties characterized. All three isozymes bind adenine efficiently. APT1 is 42-80 times more efficient, judged by Vmax/Km, in metabolizing adenine than that of APT2 and APT3. The three isozymes also metabolize cytokinins. The kinetic properties of the three isozymes suggest they contribute primarily in adenine salvage.

Genes (5): URH1, NSH3, AT4G22570, AT1G80050, AT1G27450

The pathway described above is: adenine and adenosine salvage II

Identifier: PWY-6605
Pathway class: Adenine and Adenosine Salvage
Part of: purine nucleosides salvage II (plant)
Expected taxonomic range: Eukaryota; Bacteria
References: PMID 11027694

Summary:
Adenosine nucleotides can be synthesized de novo. In that route AMP (AMP) is synthesized via inosine-5'-phosphate (IMP) and adenylo-succinate, which is converted to AMP by the action of adenylosuccinate lyase (see adenosine nucleotides de novo biosynthesis). Note that the free base adenine or the ribonucleoside adenosine are not produced via the de novo pathway. Many organisms can also recycle adenosine nucleotides by a combination of degradation and salvage pathways. The degradation pathways are responsible for the conversion of the nucleotides to the nucleoside (adenosine) and free base form (adenine), and further degradation to compounds that can be catabolized to basic building blocks (for example, see adenosine nucleotides degradation II). The pathway described here is found in both prokaryotic and eukaryotic organisms. In it the purine nucleoside is first hydrolyzed to ribose and an adenine base by nucleoside hydrolases. The bases are then converted to the mononucleotide form AMP by adenine-guanine phosphoribosyltransferase, which utilizes 5-phospho-α-D-ribose 1-diphosphate. The pathway has been described in both prokaryotes [PMID 4328693, 11027694] and green plants [PMID 861230, 12010467]. Other routes from adenosine to AMP are described in adenine and adenosine salvage I and adenine and adenosine salvage VI.
